Category: Epithelial Chloride Channel (E-ClC)
Organism: Homo sapiens
Source: TCDB, family

Members (3):
1. CLCA1, CLCA2, CLCA4